4-bromophenacyl bromide
Mus musculus, Comparative Toxicogenomics Database, MeSH C006821

Interactions in context:
- 4-bromophenacyl bromide inhibits the reaction [TNF protein results in increased expression of MADCAM1 protein] (PMID 12388057)
